5 reactions in ModelSEED biochemistry, ordered through shared intermediates.

1. rxn02238 | cis-3,4-leucopelargonidin:NADP+ 4-oxidoreductase | NADP + cis-3,4-Leucopelargonidin <=> NADPH + H+ + Aromadendrin | EC 1.1.1.219; dG'0 2.0 +/- 0.4 kcal/mol (eQuilibrator)
2. rxn02239 | flavonoid,NADPH:oxygen oxidoreductase (3'-hydroxylating) | NADPH + O2 + H+ + Aromadendrin => H2O + NADP + Taxifolin | EC 1.14.13.21, 1.14.13.88
3. rxn02598 | leucocyanidin:NADP+ 4-oxidoreductase | NADP + Resivit <=> NADPH + H+ + Taxifolin | EC 1.1.1.219; dG'0 2.0 +/- 0.4 kcal/mol (eQuilibrator)
4. rxn02602 | flavanone,2-oxoglutarate:oxygen oxidoreductase (3-hydroxylating) | O2 + 2-Oxoglutarate + Eriodictyol => CO2 + Succinate + Taxifolin | EC 1.14.11.9
5. rxn47424 | unnamed reaction | O2 + Aromadendrin + Reduced flavin <=> H2O + H+ + Taxifolin + Flavin

Name of this MetaCyc pathway: leucopelargonidin and leucocyanidin biosynthesis
Classes: Leucoanthocyanidin (flavan-3,4-diols) Biosynthesis; Flavonoid Biosynthesis; Phenylpropanoid Derivative Biosynthesis; Secondary Metabolite Biosynthesis